alpha,beta-methyleneadenosine 5'-diphosphate
Bos taurus, Comparative Toxicogenomics Database, MeSH C523965

Effects on cell and tissue processes:
- alpha,beta-methyleneadenosine 5'-diphosphate inhibits the reaction [Adenosine Triphosphate results in increased apoptotic DNA fragmentation], in Pulmonary Artery, Endothelial Cells, Cells, Cultured (PMID 9277463)
- alpha,beta-methyleneadenosine 5'-diphosphate inhibits the reaction [Adenosine Triphosphate results in increased apoptotic process], in Pulmonary Artery, Endothelial Cells, Cells, Cultured (PMID 9277463)
